SNX18 (sorting nexin 18)
Signalling relations curated in SPIKE. Organism: Homo sapiens.

Interacts with: FASLG (IP) [PMID 19807924]; SOS2 (Y2H) [PMID 17145710]; SOS1 (Y2H) [PMID 17145710]